MIBiG BGC0000404: penicillin

Organism: Penicillium chrysogenum (NCBI taxon 5076)
Biosynthetic class: NRPS, Type I
Locus: DQ192518.1
Annotation: completeness unknown, quality questionable.

Compounds
penicillin: C16H17N2NaO4S, 356.0807 Da; SMILES CC1([C@@H](N2[C@H](S1)[C@@H](C2=O)NC(=O)CC3=CC=CC=C3)C(=O)[O-])C.[Na+]; bioactivity: antibacterial at 0.016 µg/mL; database ids pubchem:23668834

Genes, in cluster order
ABA70575.1 (292 aa, - strand): hypothetical protein
ABA70576.1 (408 aa, - strand): hypothetical protein
ABA70577.1 (405 aa, + strand): hypothetical protein
ABA70578.1 (783 aa, + strand): hypothetical protein
ABA70579.1 (295 aa, + strand): hypothetical protein
ABA70580.1 (626 aa, - strand): hypothetical protein
ABA70581.1 (532 aa, - strand): hypothetical protein
pcbAB (ABA70582.1; 3778 aa, - strand): alpha-aminoadypil-cysteinyl-valine synthetase. predicted role: biosynthetic; domain order AMP-binding - PCP - Condensation_DCL - AMP-binding - PCP - Condensation_LCL - AMP-binding - PCP - Epimerization - Thioesterase
pcbC (ABA70583.1; 331 aa, + strand): isopenicillin N synthetase. predicted role: biosynthetic, additional; domains 2OG-FeII_Oxy
penDE (ABA70584.1; 357 aa, + strand): acyl-coenzyme A:Isopenicillin N acyltransferase
ABA70585.1 (419 aa, - strand): hypothetical protein. predicted role: biosynthetic, additional; domains DAO
ABA70586.1 (451 aa, + strand): hypothetical protein
ABA70587.1 (154 aa, + strand): hypothetical protein
ABA70588.1 (158 aa, - strand): hypothetical protein
ABA70589.1 (277 aa, + strand): hypothetical protein
ABA70590.1 (328 aa, + strand): hypothetical protein

Assembly line
Modules named Unk have no recorded position, so they may be out of order or listed twice.
Module Unk01 on pcbAB (NRPS type1): adenylation selecting 2-aminoadipic acid [Structure-based inference [PMID 2129535, PMID 16713314]]
Module Unk02 on pcbAB (NRPS type1): adenylation selecting cysteine [Structure-based inference [PMID 2129535, PMID 16713314]]
Module Unk03 on pcbAB (NRPS type1): adenylation selecting valine [Structure-based inference [PMID 2129535, PMID 16713314]]

References: PMID 16713314, PMID 2129535, doi:10.1016/s0140-6736(00)87452-8